Regulator: EAF1 (ELL associated factor 1)
Species: Homo sapiens
Database: CollecTRI2
Regulator class: candidate transcription cofactor
Content: signed links from curated resources and from text mining of abstracts (ExTRI2); counts in brackets are statements of an increase or a decrease

Activated targets (3):
- ELL (elongation factor for RNA polymerase II): ExTRI2, TRRUST (4 up, 0 down); PMID 16006523, 36036574
- ELL2 (elongation factor for RNA polymerase II 2): ExTRI2; PMID 32087315
- RPS5 (ribosomal protein S5): ExTRI2; PMID 26100014

Targets with no sign in the literature, given a positive sign by the database's default rules (1):
- TFRC (transferrin receptor): ExTRI2; PMID 25485690
